Category: Intestinal macrophages
Organism: Homo sapiens
Source: CellTypist, cell subtype

Members (5):
CD209, IGF1, SDS, SELENOP, STAB1